Nevirapine
Bos taurus, Comparative Toxicogenomics Database, MeSH D019829

Nevirapine binds to protein:
- ALB (PMID 27417440)
